# Devapamil
KEGG compound C13763

Properties
- Formula: C26H36N2O3
- Exact mass: 424.2726
- Mol weight: 424.5756

Cross-references
- CAS: 92302-55-1
- PubChem: 854011
- ChEBI: 34673
- NIKKAJI: J33.154F
